7-cyano-7-carbaguanosine(15) in tRNA (cpd41951) in ModelSEED biochemistry

Formed in:
- 7-Cyano-7-deazaguanine + guanosine(15) in tRNA <=> Guanine + 7-cyano-7-carbaguanosine(15) in tRNA (rxn51668)
Consumed in:
- H2O + L-Glutamine + 7-cyano-7-carbaguanosine(15) in tRNA <=> L-Glutamate + archaeosine(15) in tRNA (rxn53629)
- NH3 + 7-cyano-7-carbaguanosine(15) in tRNA <=> archaeosine(15) in tRNA (rxn53887)
- L-Lysine + 7-cyano-7-carbaguanosine(15) in tRNA <=> 7-N-[(5S)-5-amino-5-carboxypentyl]formamidino-7-deazaguanosine(15) in tRNA (rxn55421)